2-lysophosphatidate phosphatase
Rhea reaction RHEA:33155

Enzyme classification: EC 3.1.3.106, 2-lysophosphatidate phosphatase
Equation: a 1-acyl-sn-glycero-3-phosphate + H2O = a 1-acyl-sn-glycerol + phosphate
Left side:
- a 1-acyl-sn-glycero-3-phosphate [1-acyl-sn-glycerol 3-phosphate(2−)]: CHEBI:57970; formula C4H6O7PR, charge -2; SMILES *C(=O)OC[C@@H](O)COP(=O)([O-])[O-]
- H2O [water]: CHEBI:15377; formula H2O, charge 0; SMILES O
Right side:
- a 1-acyl-sn-glycerol [1-acyl-sn-glycerol]: CHEBI:64683; formula C4H7O4R, charge 0; SMILES *C(=O)OC[C@@H](O)CO
- phosphate [hydrogenphosphate]: CHEBI:43474; formula HO4P, charge -2; SMILES O=P([O-])([O-])O
Reaction SMILES (left to right): *C(=O)OC[C@@H](O)COP(=O)([O-])[O-].[H]O[H]>>*C(=O)OC[C@@H](O)CO.O=P([O-])([O-])O
Status: approved, chemically balanced.
Gene Ontology function: GO:0052642 lysophosphatidic acid phosphatase activity
Specific form of: a monoacyl-sn-glycero-3-phosphate + H2O = a monoacylglycerol + phosphate (RHEA:46736)
General form of 5 reaction(s):
- 1-(9Z-octadecenoyl)-sn-glycero-3-phosphate + H2O = 1-(9Z-octadecenoyl)-sn-glycerol + phosphate (RHEA:39835)
- 1-tetradecanoyl-sn-glycerol 3-phosphate + H2O = 1-tetradecanoyl-sn-glycerol + phosphate (RHEA:53592)
- 1-octadecanoyl-sn-glycero-3-phosphate + H2O = 1-octadecanoyl-sn-glycerol + phosphate (RHEA:53596)
- 1-(5Z,8Z,11Z,14Z-eicosatetraenoyl)-sn-glycero-3-phosphate + H2O = 1-(5Z,8Z,11Z,14Z-eicosatetraenoyl)-sn-glycerol + phosphate (RHEA:53600)
- 1-hexadecanoyl-sn-glycero-3-phosphate + H2O = 1-hexadecanoyl-sn-glycerol + phosphate (RHEA:53604)

Enzymes curated in Swiss-Prot (13 proteins, 10 organisms):
- Arabidopsis thaliana (Mouse-ear cress): NPC3, Non-specific phospholipase C3 (Q9SRQ6; experimental; PMID:20045079)
- Homo sapiens (Human): PLPP1, Phospholipid phosphatase 1 (O14494; physiological direction left-to-right; by similarity); ACP6, Lysophosphatidic acid phosphatase type 6 (Q9NPH0; physiological direction left-to-right; experimental; PMID:10506173, PMID:23807634)
- Mus musculus (Mouse): Plpp1, Phospholipid phosphatase 1 (Q61469; physiological direction left-to-right; experimental; PMID:15461590, PMID:19215222); Acp6, Lysophosphatidic acid phosphatase type 6 (Q8BP40; physiological direction left-to-right; by similarity)
- Rattus norvegicus (Rat): Plpp1, Phospholipid phosphatase 1 (O08564; physiological direction left-to-right; experimental; PMID:8663293)
- Saccharomyces cerevisiae (strain ATCC 204508 / S288c) (Baker's yeast): LPP1, Lipid phosphate phosphatase 1 (Q04396; physiological direction left-to-right; experimental; PMID:10685032, PMID:9603941); DPP1, Diacylglycerol pyrophosphate phosphatase 1 (Q05521; physiological direction left-to-right; experimental; PMID:8940025)
- Bos taurus (Bovine): ACP6, Lysophosphatidic acid phosphatase type 6 (A6H757; physiological direction left-to-right; by similarity)
- Cavia porcellus (Guinea pig): PLPP1, Phospholipid phosphatase 1 (O88956; physiological direction left-to-right; by similarity)
- Pongo abelii (Sumatran orangutan) (Pongo pygmaeus abelii): ACP6, Lysophosphatidic acid phosphatase type 6 (Q5R8C0; physiological direction left-to-right; by similarity)
- Schizosaccharomyces pombe (strain 972 / ATCC 24843) (Fission yeast): SPBC4.06, Lysophosphatidic acid phosphatase (Q9USS6; physiological direction left-to-right; by similarity)
- Sus scrofa (Pig): PLPP1, Phospholipid phosphatase 1 (P60588; physiological direction left-to-right; by similarity)

Literature: PMID:10685032, PMID:9603941, PMID:18234677
